Protein: Irak1 (interleukin-1 receptor-associated kinase 1)
Species: Mus musculus
Database: PhosphoSitePlus regulatory sites
Protein type: EC 2.7.11.1; KINASE; Kinase, protein; Protein kinase, Ser/Thr (non-receptor); Protein kinase, TKL
UniProt: Q62406

Modified sites with a known effect (2):
- T66 phosphorylation: CERSEQRtASVLWPW | domain Death | function: molecular association, regulation; enzymatic activity, induced | process: transcription, altered | protein binding: PKCI (induced) | note: autophosphorylation activity | PMID 14684752
- K134 ubiquitylation: AGDWSPRkLQSSAST | function: protein degradation | process: signaling pathway regulation | note: activation of TLR9 ligand-induced inflammatory signaling | PMID 29038250
